Operon: folD-ybcJ
Species: Escherichia coli K-12 MG1655
Database: RegulonDB 14.5
Location: 556661-557741, reverse strand
Promoter sequences: the transcription start is the capital letter

Genes in order:
1. folD (b0529): bifunctional methylenetetrahydrofolate dehydrogenase / methenyltetrahydrofolate cyclohydrolase
2. ybcJ (b0528): putative RNA-binding protein YbcJ

Transcription units:
- folD, ybcJ, from promoter folDp, start -40 from folD, sequence tcacgcgataaatctgaaacgaaacctgacagcgcgccccgcttctgacaaaataggcgcAtccccttcgatctacgtaac. Weak evidence, PMID 32571968, 23717391.
